RNA Polymerase III Transcription Initiation From Type 2 Promoter

Organism: Homo sapiens
Source: Reactome R-HSA-76066

The type 2 promoters can recruit TFIIIC without the help of TFIIIA because TFIIIC binds directly to the A and B boxes. As for the type 1 promoters, this then allows the binding of Brf1-TFIIIB and RNA polymerase III. Importantly, in the yeast system, once Brf1-TFIIIB has been recruited to type 1 or 2 promoters, TFIIIA and/or TFIIIC can be stripped from the DNA with high salt or heparin treatment. Brf1-TFIIIB remains bound to the DNA and is sufficient to direct multiple rounds of transcription .

Part of: RNA Polymerase III Transcription Initiation

Steps in order:

1. Binding of TFIIIC to Type 2 promoter
Inputs: DNA with RNA Polymerase III Type 2 Closed Promoter + TFIIIC
Outputs: TFIIIC:Type 2 Promoter Complex
Location: nucleoplasm
Proteolytic and scanning electron microscopy studies indicate that S. cerevisiae TFIIIC consists of two globular domains separated by a flexible linker, one of which, designated tau B, binds strongly to the B box, and the other, designated tau A, binds weakly to the A box, of type 2 promoters (Marzouki et al., 1986). DNA footprinting and protein-protein interaction studies (Hsieh et al., 1999; Hsieh et al., 1999; Kovelman and Roeder, 1992; Shen et al., 1996; Yoshinaga et al., 1989) support the models shown in the figure. The components of Brf1-TFIIIB (see TFIIIB entries) are shown in grey, and TFIIIA is shown in blue. Sites of strong protein-DNA cross-linking are indicated by small ovals. Black and grey rectangles show protein-protein contacts observed in human and S. cerevisiae TFIIIC subunits, respectively. The general arrangement of the TFIIIC subunits on type 1 and 2 promoters is strikingly similar (Bartholomew et al., 1990; Braun et al., 1992a).
On a type 2 promoter, the S. cerevisiae Tfc3 subunit cross-links primarily just upstream of the B box and Tfc6 cross-links at the end of the gene (Bartholomew et al., 1990). Tfc1 and Tfc7 have strong cross-links within and near the 3 end of the A box, respectively (Bartholomew et al., 1990). Tfc8 does not cross-link to DNA, and after partial protease digestion of TFIIIC, is found in the tB domain. In addition, however, Tfc8 displays genetic interactions with Tfc1, TBP, and ScBdp1, and it associates with TBP in vitro, suggesting that it is also present in the tA domain. The Tfc4 subunit cross-links to sites around and upstream of the transcription start site (Bartholomew et al., 1990) and directly contacts both the ScBrf1 and ScBdp1 subunits of TFIIIB.
Numerous protein-protein contacts between various TFIIIC subunits have been described, which are symbolized by small rectangles in the figure. The black rectangles indicate contacts identified with human TFIIIC subunits, the grey rectangles with S. cerevisiae TFIIIC subunits. Thus, Tfc7 interacts directly with Tfc1. TTFIIIC90 interacts with TFIIIC220, TFIIIC110, and TFIIIC63 (Hsieh et al., 1999). TFIIIC102 interacts with TFIIIC63 (Hsieh et al., 1999). Various TFIIIC subunits also interact directly with Brf1-TFIIIB subunits, as shown in the figure.
Where:
  TFIIIC = complex of GTF3C4, GTF3C3, GTF3C5, GTF3C2, GTF3C1, GTF3C6
  TFIIIC:Type 2 Promoter Complex = complex of DNA with RNA Polymerase III Type 2 Closed Promoter, TFIIIC
Evidence (PubMed): 10523658, 2303478, 1447193, 8754815, 3528868, 10373544, 2732244
Leads to: step 2

2. Binding of TFIIIB to TFIIC: Type 2 Promoter Complex
Inputs: TFIIIB-Type 1 and 2 Promoter Selective Complex + TFIIIC:Type 2 Promoter Complex
Outputs: TFIIIB:TFIIIC:Type 2 Promoter Complex
Location: nucleoplasm
The recruitment of Brf1-TFIIIB to type 1 and 2 promoters has been intensively studied in S. cerevisiae (Joazeiro et al., 1996). The Tfc4 subunit of TFIIIC, which protrudes upstream of the transcription start site (Bartholomew et al., 1990), can interact with the Brf1 subunit of Brf1-TFIIIB (Moir et al., 1997). The Tfc4 subunit, which contains 11 copies of the tetratricopeptide repeat (TPR), appears to undergo conformational changes during binding that promote association with ScBrf1 and accommodate variable placements of TFIIIB (Moir et al., 1997). As shown in the figure, a number of protein-protein associations involving both S. cerevisiae and human TFIIIC and TFIIIB subunits have been described, which may participate in the recruitment of TFIIIB to type 1 and 2 promoters. Thus, Tfc8 has been show to interact with Bdp1 and TBP, and the corresponding human protein TFIIIC90 with Brf1 (Hsieh et al., 1999); Tfc4 with Brf1 and Bdp1, and the corresponding human protein TFIIIC102 with Brf1 and TBP (Hsieh et al., 1999); and the human protein TFIIIC63 with Brf1 and TBP (Hsieh et al., 1999).
Where:
  TFIIIB-Type 1 and 2 Promoter Selective Complex = complex of TBP, BRF1, BDP1
  TFIIIB:TFIIIC:Type 2 Promoter Complex = complex of TFIIIB-Type 1 and 2 Promoter Selective Complex, TFIIIC:Type 2 Promoter Complex
Evidence (PubMed): 2303478, 10523658, 11684692, 10373544, 8598299
Leads to: step 3

3. Recruitment of RNA Polymerase III to the TFIIIB:TFIIIC: Type 2 Promoter Complex
Inputs: RNA Polymerase III Holoenzyme + TFIIIB:TFIIIC:Type 2 Promoter Complex
Outputs: RNA Polymerase III:TFIIIB:TFIIIC:Type 2 Promoter Complex
Location: nucleoplasm
At the beginning of this reaction, 1 molecule of 'TFIIIB:TFIIIC:Type 2 Promoter Complex', and 1 molecule of 'RNA Polymerase III Holoenzyme' are present. At the end of this reaction, 1 molecule of 'RNA Polymerase III:TFIIIB:TFIIIC:Type 2 Promoter Complex' is present.
This reaction takes place in the 'nucleus' (Hernandez 2002, Geiduschek and Kassavettis 2001).
Where:
  RNA Polymerase III Holoenzyme = complex of POLR1D, POLR2H, POLR2E, POLR2L, POLR2K, POLR3K, POLR3A, POLR1C, HsRPC6:HsRPC3:HsRPC7, POLR3B, HsRPC4:HsRPC5, POLR2F, HsRPC8:HsRPC9
  HsRPC6:HsRPC3:HsRPC7 = complex of POLR3F, POLR3C, RPC7/RPC7-like
  RPC7/RPC7-like = any of POLR3G, POLR3GL
  HsRPC4:HsRPC5 = complex of POLR3D, POLR3E
  HsRPC8:HsRPC9 = complex of POLR3H, CRCP
  RNA Polymerase III:TFIIIB:TFIIIC:Type 2 Promoter Complex = complex of RNA Polymerase III Holoenzyme, TFIIIB:TFIIIC:Type 2 Promoter Complex
Evidence (PubMed): 11419933, 12381659
Leads to: step 4

4. RNA Polymerase III Promoter Opening at Type 2 Promoters
Inputs: RNA Polymerase III:TFIIIB:TFIIIC:Type 2 Promoter Complex
Outputs: RNA Polymerase III:TFIIIB:TFIIIC:Type 2 Open Promoter Complex
Location: nucleoplasm
Pol III initiation complexes open the promoter spontaneously. Indeed, this is the general case for DNA-dependent RNA polymerases. Only pol II, with its requirement for TFIIH-directed and ATP-dependent promoter opening is exceptional. TFIIH introduces a layer of mechanism that is not in the repertoire of any other transcriptase. Thus, it is pol III-mediated transcription that is, from a mechanistic perspective, most directly comparable with archaeal and also bacterial transcription.
As promoter opening has been analyzed only in the S. cerevisiae this event is Inferred from the homologous pathway in yeast.
Where:
  RNA Polymerase III:TFIIIB:TFIIIC:Type 2 Open Promoter Complex = complex of TFIIIB-Type 1 and 2 Promoter Selective Complex, RNA Polymerase III Holoenzyme, TFIIIC, DNA with RNA Polymerase III Type 2 Open Promoter
Leads on, in another pathway, to: RNA Polymerase III Abortive Initiation At Type 2 Open Promoters (in RNA Polymerase III Abortive And Retractive Initiation); RNA Polymerase III Simple Start Sequence Initiation At Type 2 Promoters (in RNA Polymerase III Abortive And Retractive Initiation)

Genes (27): BDP1, BRF1, CRCP, GTF3C1, GTF3C2, GTF3C3, GTF3C4, GTF3C5, GTF3C6, POLR1C, POLR1D, POLR2E, POLR2F, POLR2H, POLR2K, POLR2L, POLR3A, POLR3B, POLR3C, POLR3D, POLR3E, POLR3F, POLR3G, POLR3GL, POLR3H, POLR3K, TBP